Organism: Homo sapiens

Receptors in cell-cell communication lists:
1. GRIA1 (Glutamate receptor 1): listed by CellChatDB v2; Glutamate signalling; non-protein signaling; PMID 24155668, 14612154
2. GRIA2 (Glutamate receptor 2): listed by CellChatDB v2; Glutamate signalling; non-protein signaling; PMID 24155668, 14612154
3. GRIA3 (Glutamate receptor 3): listed by CellChatDB v2; Glutamate signalling; non-protein signaling; PMID 24155668, 14612154
4. GRIA4 (Glutamate receptor 4): listed by CellChatDB v2; Glutamate signalling; non-protein signaling; PMID 24155668, 14612154
5. GRIK1 (Glutamate receptor ionotropic, kainate 1): listed by CellChatDB v2; Glutamate signalling; non-protein signaling; PMID 24155668, 14612154
6. GRIK1+GRIK4: listed by CellChatDB v2; Glutamate signalling; non-protein signaling; PMID 24155668, 31776169, 32594024
7. GRIK1+GRIK5: listed by CellChatDB v2; Glutamate signalling; non-protein signaling; PMID 24155668, 31776169, 32594024
8. GRIK2 (Glutamate receptor ionotropic, kainate 2): listed by CellChatDB v2; Glutamate signalling; non-protein signaling; PMID 24155668, 14612154
9. GRIK2+GRIK4: listed by CellChatDB v2; Glutamate signalling; non-protein signaling; PMID 24155668, 31776169, 32594024
10. GRIK2+GRIK5: listed by CellChatDB v2; Glutamate signalling; non-protein signaling; PMID 24155668, 31776169, 32594024
11. GRIK3 (Glutamate receptor ionotropic, kainate 3): listed by CellChatDB v2; Glutamate signalling; non-protein signaling; PMID 24155668, 14612154
12. GRIK3+GRIK4: listed by CellChatDB v2; Glutamate signalling; non-protein signaling; PMID 24155668, 31776169, 32594024
13. GRIK3+GRIK5: listed by CellChatDB v2; Glutamate signalling; non-protein signaling; PMID 24155668, 31776169, 32594024
14. GRIN1+GRIN2A: listed by CellChatDB v2; Glutamate signalling; non-protein signaling; PMID 24155668, 31776169, 32594024
15. GRIN1+GRIN2B: listed by CellChatDB v2; Glutamate signalling; non-protein signaling; PMID 24155668, 31776169, 32594024
16. GRIN1+GRIN2C: listed by CellChatDB v2; Glutamate signalling; non-protein signaling; PMID 24155668, 31776169, 32594024
17. GRIN1+GRIN2D: listed by CellChatDB v2; Glutamate signalling; non-protein signaling; PMID 24155668, 31776169, 32594024
18. GRM1 (Metabotropic glutamate receptor 1): listed by CellChatDB v2; Glutamate signalling; non-protein signaling; PMID 24155668, 14612154
19. GRM2 (Metabotropic glutamate receptor 2): listed by CellChatDB v2; Glutamate signalling; non-protein signaling; PMID 24155668, 14612154
20. GRM3 (Metabotropic glutamate receptor 3): listed by CellChatDB v2; Glutamate signalling; non-protein signaling; PMID 24155668, 14612154
21. GRM4 (Metabotropic glutamate receptor 4): listed by CellChatDB v2; Glutamate signalling; non-protein signaling; PMID 24155668, 14612154
22. GRM5 (Metabotropic glutamate receptor 5): listed by CellChatDB v2; Glutamate signalling; non-protein signaling; PMID 24155668, 14612154
23. GRM6 (Metabotropic glutamate receptor 6): listed by CellChatDB v2; Glutamate signalling; non-protein signaling; PMID 24155668, 14612154
24. GRM7 (Metabotropic glutamate receptor 7): listed by CellChatDB v2; Glutamate signalling; non-protein signaling; PMID 24155668, 14612154
25. GRM8 (Metabotropic glutamate receptor 8): listed by CellChatDB v2; Glutamate signalling; non-protein signaling; PMID 24155668, 14612154

Ligand: SLC1A6+GLS2